Equation: narcotine hemiacetal + NAD(+) = noscapine + NADH + H(+)
Left side:
- narcotine hemiacetal [(−)-noscapine hemiacetal]: CHEBI:141667; formula C22H25NO7, charge 0; SMILES COc1ccc2c(c1OC)C(O)O[C@@H]2[C@H]1c2c(cc3c(c2OC)OCO3)CCN1C
- NAD(+) [NAD(1−)]: CHEBI:57540; formula C21H26N7O14P2, charge -1; SMILES NC(=O)c1ccc[n+]([C@@H]2O[C@H](COP(=O)([O-])OP(=O)([O-])OC[C@H]3O[C@@H](n4cnc5c(N)ncnc54)[C@H](O)[C@@H]3O)[C@@H](O)[C@H]2O)c1
Right side:
- noscapine [(−)-noscapine]: CHEBI:73237; formula C22H23NO7, charge 0; SMILES COc1ccc2c(c1OC)C(=O)O[C@@H]2[C@H]1c2c(cc3c(c2OC)OCO3)CCN1C
- NADH [NADH(2−)]: CHEBI:57945; formula C21H27N7O14P2, charge -2; SMILES NC(=O)C1=CN([C@@H]2O[C@H](COP(=O)([O-])OP(=O)([O-])OC[C@H]3O[C@@H](n4cnc5c(N)ncnc54)[C@H](O)[C@@H]3O)[C@@H](O)[C@H]2O)C=CC1
- H(+) [hydron]: CHEBI:15378; formula H, charge 1; SMILES [H+]
Reaction SMILES (left to right): [H][C@]1([C@@]2([H])C3=C(/C=C4/OCO/C4=C/3OC)CCN2C)OC(O)C2=C1C=CC(OC)=C2OC.NC(=O)C1=CC=C[N+]([C@@H]2O[C@H](COP(=O)([O-])OP(=O)([O-])OC[C@H]3O[C@@H](N4C=NC5=C4N=CN=C5N)[C@H](O)[C@@H]3O)[C@@H](O)[C@H]2O)=C1>>[H][C@]1([C@@]2([H])C3=C(/C=C4/OCO/C4=C/3OC)CCN2C)OC(=O)C2=C1C=CC(OC)=C2OC.NC(=O)C1=CN([C@@H]2O[C@H](COP(=O)([O-])OP(=O)([O-])OC[C@H]3O[C@@H](N4C=NC5=C4N=CN=C5N)[C@H](O)[C@@H]3O)[C@@H](O)[C@H]2O)C=CC1.[H+]
Status: approved, chemically balanced.

Enzymes curated in Swiss-Prot (1 proteins, 1 organisms):
- Papaver somniferum (Opium poppy): SDR1 (I3PLR3; physiological direction left-to-right; experimental; PMID:27378283)

Literature: PMID:29723437, PMID:25485687

Enzyme classification: EC 1.1.1.415, noscapine synthase
Cross-references: MetaCyc RXN-13812; KEGG R10020
Rhea entry RHEA:57404.
